# Sodium gluconate (USP)
KEGG drug D05862

## Properties
- Formula: C6H11O7. Na
- Exact mass: 218.0402
- Mol weight: 218.14

## Efficacy
- Replenisher (electrolyte)

## Classification
- Risk category of Japanese OTC drugs > Third-class OTC drugs > Inorganic and organic chemicals > Calcium gluconate

## Cross-references
- CAS: 527-07-1
- PubChem: 47207523
- ChEBI: 84997
- LigandBox: D05862
- J-GLOBAL: J6.666D
